MNXR121355: reaction in the MetaNetX namespace

Reaction: 2-O-D-alanyl-1-O-phosphatidylglycerol + 1,2-diacyl-3-O-[6-O-(2-O-N-acetyl-alpha-D-glucosamine-sn-glycerol phospho)n-(sn-glycerol phospho)-(beta-D-glucopyranosyl-(1->6)-O-beta-D-glucopyranosyl)]-sn-glycerol + H(+) = type I lipoteichoic acid + phosphatidylglycerol 12:0
Mass and charge balanced.
Compounds:
- 2-O-D-alanyl-1-O-phosphatidylglycerol (MNXM162737; metacycM:1-Phosphatidyl-2-O-D-Ala-Glycerol), C11H18NO11P*2, charge 0, SMILES [*]C(=O)OC[C@H](COP(=O)([O-])OC[C@H](CO)OC(=O)[C@@H](C)[NH3+])OC([*])=O
- 1,2-diacyl-3-O-[6-O-(2-O-N-acetyl-alpha-D-glucosamine-sn-glycerol phospho)n-(sn-glycerol phospho)-(beta-D-glucopyranosyl-(1->6)-O-beta-D-glucopyranosyl)]-sn-glycerol (MNXM164017; metacycM:GlcNAc-Gro-P-n-Gro-P-Glc2-DAG), C34H56NO35P3*3, charge -3, SMILES [*]OC[C@H](COP(=O)([O-])OC[C@@H](O)COP(=O)([O-])OC[C@@H](O)COP(=O)([O-])OC[C@H]1O[C@@H](OC[C@H]2O[C@@H](OC[C@@H](COC([*])=O)OC([*])=O)[C@H](O)[C@@H](O)[C@@H]2O)[C@H](O)[C@@H](O)[C@@H]1O)O[C@H]1O[C@H](CO)[C@@H](O)[C@H](O)[C@H]1NC(C)=O
- H(+) (MNXM1; mnx:PROTON), H, charge 1, SMILES [H+]
- type I lipoteichoic acid (MNXM169353; metacycM:Type-I-LTA), C37H62N2O36P3*3, charge -2, SMILES [*]OC[C@H](COP(=O)([O-])OC[C@H](COP(=O)([O-])OC[C@@H](O)COP(=O)([O-])OC[C@H]1O[C@@H](OC[C@H]2O[C@@H](OC[C@@H](COC([*])=O)OC([*])=O)[C@H](O)[C@@H](O)[C@@H]2O)[C@H](O)[C@@H](O)[C@@H]1O)OC(=O)[C@@H](C)[NH3+])O[C@H]1O[C@H](CO)[C@@H](O)[C@H](O)[C@H]1NC(C)=O
- phosphatidylglycerol 12:0 (MNXM730279; chebi:73879), C8H13O10P*2, charge 0, SMILES [*]C(=O)OC[C@H](COP(=O)(O)OC[C@@H](O)CO)OC([*])=O
EC numbers: 2.3.1.M32

The same reaction in each source database:
- MetaCyc RXN-18039: 2-O-D-alanyl-1-O-phosphatidylglycerol + 1,2-diacyl-3-O-[6-O-(2-O-N-acetyl-alpha-D-glucosamine-sn-glycerol phospho)n-(sn-glycerol phospho)-(beta-D-glucopyranosyl-(1->6)-O-beta-D-glucopyranosyl)]-sn-glycerol => a phosphatidylglycerol + type I lipoteichoic acid
